SLC22A2
Organism: Homo sapiens
Identifier: O15244
Protein name: Solute carrier family 22 member 2

Regulation collected from pathway and interaction resources:
1. USF1 (Upstream stimulatory factor 1) induces transcription of SLC22A2 [DoRothEA-A, ExTRI, HTRI, HTRIdb, TRRUST, DoRothEA confidence A; PMID 17314196, 18508876]
2. AR (Androgen receptor) induces transcription of SLC22A2 [TFactS; PMID 16550473]

Intercellular roles and location: cell surface, extracellular, plasma membrane, receptor, transmembrane, transporter